PURA: innate immunity interactions
Curated in InnateDB. Organism: Homo sapiens.

- BMI1 interacts with PURA (physical association). coimmunoprecipitation, epithelial cell, prostate gland, PMID 24457600; affinity chromatography technology, PMID 24457600
- Complex of 37 interactors (physical association). anti tag coimmunoprecipitation, epithelial cell, embryonic kidney cell line, PMID 21903422
- EGR1 interacts with PURA (transcriptional regulation; EGR1 dna). chromatin immunoprecipitation assay, epithelial cell, neuroblastoma cell line, PMID 16741963
- ITGAX interacts with PURA (transcriptional regulation). electrophoretic mobility supershift assay, monocyte, histiocytic lymphoma cell, PMID 11937543